Curated chemical-gene interactions, Comparative Toxicogenomics Database (part 9 of 28)
Organism: Homo sapiens

- [the compound Chloride results in increased abundance of the compound] which results in decreased expression of FOXP1 mRNA (PMID 35301059)
- [the compound Chloride results in increased abundance of the compound] which results in decreased expression of FOXP2 mRNA (PMID 35301059)
- [the compound Chloride results in increased abundance of the compound] which results in decreased expression of FOXR1 mRNA (PMID 35301059)
- [the compound Chloride results in increased abundance of the compound] which results in decreased expression of FRMD3 mRNA (PMID 35301059)
- [the compound Chloride results in increased abundance of the compound] which results in decreased expression of FRS3 mRNA (PMID 35301059)
- [the compound Chloride results in increased abundance of the compound] which results in increased expression of FRY mRNA (PMID 35301059)
- [the compound Chloride results in increased abundance of the compound] which results in decreased expression of FRZB mRNA (PMID 35301059)
- [the compound Chloride results in increased abundance of the compound] which results in increased expression of FSD1L mRNA (PMID 35301059)
- [the compound Chloride results in increased abundance of the compound] which results in increased expression of FTH1 mRNA (PMID 29741670, 37325564)
- [the compound Chloride results in increased abundance of the compound] which results in increased expression of FTL mRNA (PMID 31738976)
- [cadmium sulfate results in increased abundance of the compound] which results in decreased expression of FTO mRNA (PMID 39725363)
- [cadmium sulfate results in increased abundance of the compound] which results in decreased expression of FTO protein (PMID 39725363)
- [the compound Chloride results in increased abundance of the compound] which results in increased expression of FTSJ3 mRNA (PMID 35301059)
- [the compound Chloride results in increased abundance of the compound] which results in increased expression of FUBP1 mRNA (PMID 35301059)
- [the compound Chloride results in increased abundance of the compound] which results in increased expression of FUT1 mRNA (PMID 31738976)
- [the compound Chloride results in increased abundance of the compound] which results in decreased expression of FXYD5 mRNA (PMID 35301059)
- [the compound Chloride results in increased abundance of the compound] which results in increased expression of FXYD5 mRNA (PMID 29741670)
- [the compound Chloride results in increased abundance of the compound] which results in decreased expression of FYB1 mRNA (PMID 35301059)
- [the compound Chloride results in increased abundance of the compound] which results in decreased expression of FYB2 mRNA (PMID 35301059)
- [the compound Chloride results in increased abundance of the compound] which results in increased expression of FYTTD1 mRNA (PMID 35301059)
- [the compound Chloride results in increased abundance of the compound] which results in increased expression of G2E3 mRNA (PMID 35301059)
- [the compound Chloride results in increased abundance of the compound] inhibits the reaction [Palmitic Acid results in increased expression of G6PC1 mRNA] (PMID 39296152)
- [the compound Chloride results in increased abundance of the compound] which results in decreased expression of G6PC3 mRNA (PMID 35301059)
- [the compound Chloride results in increased abundance of the compound] which results in decreased expression of GAB1 mRNA (PMID 35301059)
- [the compound Chloride results in increased abundance of the compound] which results in increased expression of GAB3 mRNA (PMID 35301059)
- [the compound Chloride results in increased abundance of the compound] which results in decreased expression of GABRP mRNA (PMID 35301059)
- [the compound Chloride results in increased abundance of the compound] which results in decreased expression of GABRQ mRNA (PMID 35301059)
- [the compound Chloride results in increased abundance of the compound] which results in decreased expression of GABRR2 mRNA (PMID 35301059)
- [the compound Chloride results in increased abundance of the compound] which results in increased expression of GADD45A mRNA (PMID 31390735)
- [the compound Chloride results in increased abundance of the compound] which results in increased expression of GADD45B mRNA (PMID 31738976)
- [the compound Chloride results in increased abundance of the compound] which results in increased expression of GADD45G mRNA (PMID 31738976)
- [the compound Chloride results in increased abundance of the compound] which results in decreased expression of GAL3ST4 mRNA (PMID 35301059)
- [the compound Chloride results in increased abundance of the compound] which results in increased expression of GALM mRNA (PMID 35301059)
- [the compound Chloride results in increased abundance of the compound] which results in decreased expression of GALNT12 mRNA (PMID 35301059)
- [the compound Chloride results in increased abundance of the compound] which results in increased expression of GALNT13 mRNA (PMID 35301059)
- 2-bromopalmitate inhibits the reaction [[the compound Chloride results in increased abundance of the compound] which results in increased palmitoylation of GALNT2 protein] (PMID 38195004)
- [the compound Chloride results in increased abundance of the compound] which results in increased palmitoylation of GALNT2 protein (PMID 38195004)
- [the compound Chloride results in increased abundance of the compound] which results in decreased expression of GALNT6 mRNA (PMID 31738976)
- [the compound Chloride results in increased abundance of the compound] which results in increased expression of GANAB mRNA (PMID 35301059)
- [the compound Chloride results in increased abundance of the compound] which results in increased expression of GAPDH protein (PMID 33040242)
- [the compound Chloride results in increased abundance of the compound] which results in decreased expression of GARRE1 mRNA (PMID 35301059)
- 2-bromopalmitate inhibits the reaction [[the compound Chloride results in increased abundance of the compound] which results in increased palmitoylation of GART protein] (PMID 38195004)
- [the compound Chloride results in increased abundance of the compound] which results in decreased expression of GART protein (PMID 33040242)
- [the compound Chloride results in increased abundance of the compound] which results in increased palmitoylation of GART protein (PMID 38195004)
- [the compound Chloride results in increased abundance of the compound] which results in decreased expression of GAS2L3 mRNA (PMID 35301059)
- [the compound Chloride results in increased abundance of the compound] which results in increased expression of GAS6-AS1 mRNA (PMID 35301059)
- [the compound Chloride results in increased abundance of the compound] which results in decreased expression of GATA2 mRNA (PMID 35301059)
- [the compound Chloride results in increased abundance of the compound] which results in decreased expression of GATAD2B mRNA (PMID 35301059)
- [the compound Chloride results in increased abundance of the compound] which results in increased expression of GATD1 mRNA (PMID 35301059)
- [the compound Chloride results in increased abundance of the compound] which results in increased expression of GATD3 mRNA (PMID 35301059)
- [the compound Chloride results in increased abundance of the compound] which results in increased expression of GBE1 mRNA (PMID 35301059)
- [the compound Chloride results in increased abundance of the compound] which results in decreased expression of GBF1 mRNA (PMID 35301059)
- [the compound Chloride results in increased abundance of the compound] which results in increased expression of GBP1P1 mRNA (PMID 36602393)
- [the compound Chloride results in increased abundance of the compound] which results in decreased expression of GBP7 mRNA (PMID 35301059)
- GC protein binds to the compound (PMID 23896426)
- [the compound Chloride results in increased abundance of the compound] which results in increased expression of GCFC2 mRNA (PMID 35301059)
- [the compound Chloride results in increased abundance of the compound] which results in increased expression of GCGR mRNA (PMID 31738976)
- [the compound Chloride results in increased abundance of the compound] which results in decreased expression of GCKR mRNA (PMID 35301059)
- [the compound Chloride results in increased abundance of the compound] which results in decreased expression of GCLC protein (PMID 30359721)
- [cadmium sulfate results in increased abundance of the compound] which results in increased expression of GCLC protein (PMID 39725363)
- [GCLC results in decreased uptake of the compound] which results in decreased expression of SLC39A8 (PMID 18556457)
- [the compound Chloride results in increased abundance of the compound] which results in increased expression of GCLM mRNA (PMID 35301059)
- [the compound Chloride results in increased abundance of the compound] which results in increased expression of GCNT1 mRNA (PMID 35301059)
- [the compound Chloride results in increased abundance of the compound] which results in increased expression of GCOM1 mRNA (PMID 35301059)
- [the compound Chloride results in increased abundance of the compound] which results in increased expression of GDF15 mRNA (PMID 31738976)
- 2-bromopalmitate inhibits the reaction [[the compound Chloride results in increased abundance of the compound] which results in increased palmitoylation of GDI2 protein] (PMID 38195004)
- [the compound Chloride results in increased abundance of the compound] which results in increased palmitoylation of GDI2 protein (PMID 38195004)
- [the compound Chloride results in increased abundance of the compound] which results in increased expression of GEMIN4 mRNA (PMID 35301059)
- [the compound Chloride results in increased abundance of the compound] which results in increased expression of GFM2 mRNA (PMID 35301059)
- [the compound Chloride results in increased abundance of the compound] which results in increased expression of GFPT1 mRNA (PMID 35301059)
- [the compound Chloride results in increased abundance of the compound] which results in increased expression of GGA1 mRNA (PMID 35301059)
- [the compound Chloride results in increased abundance of the compound] which results in increased expression of GGCX mRNA (PMID 35301059)
- [the compound Chloride results in increased abundance of the compound] which results in increased expression of GGPS1 mRNA (PMID 35301059)
- [the compound Chloride results in increased abundance of the compound] which results in increased expression of GHITM mRNA (PMID 35301059)
- [the compound Chloride results in increased abundance of the compound] which results in decreased expression of GHRHR mRNA (PMID 35301059)
- [the compound Chloride results in increased abundance of the compound] which results in increased expression of and results in increased phosphorylation of GJA1 protein (PMID 28176351)
- Flutamide inhibits the reaction [[the compound Chloride results in increased abundance of the compound] which results in increased expression of GJA1 protein] (PMID 28176351)
- [the compound Chloride results in increased abundance of the compound] which results in decreased expression of GJA4 mRNA (PMID 35301059)
- [the compound Chloride results in increased abundance of the compound] which results in increased expression of GJC1 mRNA (PMID 35301059)
- [the compound Chloride results in increased abundance of the compound] which results in decreased expression of GK2 mRNA (PMID 35301059)
- [the compound Chloride results in increased abundance of the compound] which results in decreased expression of GKN1 mRNA (PMID 35301059)
- [the compound Chloride results in increased abundance of the compound] which results in decreased expression of GLCCI1 mRNA (PMID 31738976)
- [the compound Chloride results in increased abundance of the compound] which results in increased expression of GLI1 mRNA (PMID 34373904)
- [the compound Chloride results in increased abundance of the compound] which results in increased expression of GLI1 protein (PMID 34373904)
- [the compound Chloride results in increased abundance of the compound] which results in decreased expression of GLI3 mRNA (PMID 35301059)
- [the compound Chloride results in increased abundance of the compound] which results in decreased expression of GLIS2 mRNA (PMID 35301059)
- [the compound Chloride results in increased abundance of the compound] which results in decreased expression of GLMP mRNA (PMID 35301059)
- [the compound Chloride results in increased abundance of the compound] which results in decreased expression of GLP1R mRNA (PMID 35301059)
- [the compound Chloride results in increased abundance of the compound] which results in increased expression of GLRB mRNA (PMID 35301059)
- [the compound Chloride results in increased abundance of the compound] which results in increased expression of GLRX3 protein (PMID 33040242)
- [the compound Chloride results in increased abundance of the compound] which results in increased expression of GLS mRNA (PMID 35301059)
- [the compound Chloride results in increased abundance of the compound] which results in increased expression of GLT8D2 mRNA (PMID 35301059)
- [the compound Chloride results in increased abundance of the compound] which results in increased expression of GLUD1 mRNA (PMID 35301059)
- [the compound Chloride results in increased abundance of the compound] which results in increased expression of GMFB mRNA (PMID 35301059)
- [the compound Chloride results in increased abundance of the compound] which results in increased expression of GMPPB mRNA (PMID 35301059)
- [the compound Chloride results in increased abundance of the compound] which results in decreased expression of GMPR mRNA (PMID 35301059)
- 2-bromopalmitate inhibits the reaction [[the compound Chloride results in increased abundance of the compound] which results in increased palmitoylation of GNA11 protein] (PMID 38195004)
- [the compound Chloride results in increased abundance of the compound] which results in increased palmitoylation of GNA11 protein (PMID 38195004)
- 2-bromopalmitate inhibits the reaction [[the compound Chloride results in increased abundance of the compound] which results in increased palmitoylation of GNAQ protein] (PMID 38195004)
- [the compound Chloride results in increased abundance of the compound] which results in increased palmitoylation of GNAQ protein (PMID 38195004)
- [the compound Chloride results in increased abundance of the compound] which results in increased expression of GNAT1 mRNA (PMID 35301059)
- [the compound Chloride results in increased abundance of the compound] which results in increased expression of GNB5 mRNA (PMID 35301059)
- [the compound Chloride results in increased abundance of the compound] which results in decreased expression of GNG2 mRNA (PMID 35301059)
- [the compound Chloride results in increased abundance of the compound] which results in decreased expression of GNG7 mRNA (PMID 35301059)
- [the compound Chloride results in increased abundance of the compound] which results in increased expression of GNPAT mRNA (PMID 35301059)
- [the compound Chloride results in increased abundance of the compound] which results in increased expression of GNPDA1 mRNA (PMID 35301059)
- [the compound Chloride results in increased abundance of the compound] which results in increased expression of GNPTAB mRNA (PMID 35301059)
- [the compound Chloride results in increased abundance of the compound] which results in increased expression of GNRH2 mRNA (PMID 31738976)
- [the compound Chloride results in increased abundance of the compound] which results in decreased expression of GOLGA6L22 mRNA (PMID 35301059)
- [the compound Chloride results in increased abundance of the compound] which results in decreased expression of GON4L mRNA (PMID 35301059)
- [the compound Chloride results in increased abundance of the compound] which results in increased expression of GOPC mRNA (PMID 35301059)
- [the compound Chloride results in increased abundance of the compound] which results in decreased expression of GORASP2 mRNA (PMID 35301059)
- [the compound Chloride results in increased abundance of the compound] which results in decreased expression of GOSR1 mRNA (PMID 35301059)
- [the compound Chloride results in increased abundance of the compound] which results in increased expression of GOT1L1 mRNA (PMID 35301059)
- [the compound Chloride results in increased abundance of the compound] which results in increased expression of GP1BB mRNA (PMID 35301059)
- [the compound Chloride results in increased abundance of the compound] which results in decreased expression of GP5 mRNA (PMID 35301059)
- 2-bromopalmitate inhibits the reaction [[the compound Chloride results in increased abundance of the compound] which results in increased palmitoylation of GPC1 protein] (PMID 38195004)
- [the compound Chloride results in increased abundance of the compound] which results in increased palmitoylation of GPC1 protein (PMID 38195004)
- [the compound Chloride results in increased abundance of the compound] which results in decreased expression of GPC2 mRNA (PMID 35301059)
- [the compound Chloride results in increased abundance of the compound] which results in decreased expression of GPC3 mRNA (PMID 35301059)
- [the compound Chloride results in increased abundance of the compound] which results in decreased expression of GPC6 mRNA (PMID 35301059)
- [the compound Chloride results in increased abundance of the compound] which results in increased expression of GPCPD1 mRNA (PMID 35301059)
- [the compound Chloride results in increased abundance of the compound] which results in increased expression of GPD1 mRNA (PMID 35301059)
- [the compound Chloride results in increased abundance of the compound] which results in increased expression of GPER1 mRNA (PMID 31468104)
- [the compound Chloride results in increased abundance of the compound] which results in increased expression of GPER1 protein (PMID 31468104)
- Fulvestrant inhibits the reaction [the compound results in decreased expression of GPER1 mRNA] (PMID 31646340)
- GPER1 mutant form inhibits the reaction [the compound results in increased activity of MAP2K1 protein] (PMID 20153348)
- GPER1 mutant form inhibits the reaction [the compound results in increased activity of MAPK1 protein] (PMID 20153348)
- GPER1 mutant form inhibits the reaction [the compound results in increased activity of MAPK3 protein] (PMID 20153348)
- GPER1 mutant form inhibits the reaction [the compound results in increased activity of RAF1 protein] (PMID 20153348)
- GPER1 protein affects the reaction [[the compound Chloride results in increased abundance of the compound] which results in increased activity of MMP2 protein] (PMID 31468104)
- GPER1 protein affects the reaction [[the compound Chloride results in increased abundance of the compound] which results in increased activity of MMP9 protein] (PMID 31468104)
- GPER1 protein affects the reaction [[the compound Chloride results in increased abundance of the compound] which results in increased phosphorylation of MAPK1 protein] (PMID 31468104)
- GPER1 protein affects the reaction [[the compound Chloride results in increased abundance of the compound] which results in increased phosphorylation of MAPK3 protein] (PMID 31468104)
- GPER1 protein affects the reaction [[the compound Chloride results in increased abundance of the compound] which results in increased phosphorylation of SRC protein] (PMID 31468104)
- 2-bromopalmitate inhibits the reaction [[the compound Chloride results in increased abundance of the compound] which results in increased palmitoylation of GPI protein] (PMID 38195004)
- [the compound Chloride results in increased abundance of the compound] which results in increased palmitoylation of GPI protein (PMID 38195004)
- [the compound Chloride results in increased abundance of the compound] which results in increased expression of GPR155 mRNA (PMID 35301059)
- [the compound Chloride results in increased abundance of the compound] which results in decreased expression of GPR158 mRNA (PMID 35301059)
- [the compound Chloride results in increased abundance of the compound] which results in decreased expression of GPR183 mRNA (PMID 35301059)
- [the compound Chloride results in increased abundance of the compound] which results in decreased expression of GPR32 mRNA (PMID 35301059)
- [the compound Chloride results in increased abundance of the compound] which results in decreased expression of GPR65 mRNA (PMID 35301059)
- [the compound Chloride results in increased abundance of the compound] which results in decreased expression of GPRASP3 mRNA (PMID 35301059)
- 2-bromopalmitate inhibits the reaction [[the compound Chloride results in increased abundance of the compound] which results in increased palmitoylation of GPRC5A protein] (PMID 38195004)
- [the compound Chloride results in increased abundance of the compound] which results in increased palmitoylation of GPRC5A protein (PMID 38195004)
- [the compound Chloride results in increased abundance of the compound] which results in increased expression of GPT mRNA (PMID 35301059)
- [the compound Chloride results in increased abundance of the compound] which results in increased expression of GPT2 mRNA (PMID 35301059)
- the compound results in decreased activity of and results in decreased abundance of GPX1 protein (PMID 27687512)
- 2-bromopalmitate inhibits the reaction [[the compound Chloride results in increased abundance of the compound] which results in increased palmitoylation of GPX4 protein] (PMID 38195004)
- [the compound Chloride results in increased abundance of the compound] promotes the reaction [Palmitic Acid results in decreased expression of GPX4 mRNA] (PMID 39296152)
- [the compound Chloride results in increased abundance of the compound] which results in increased palmitoylation of GPX4 protein (PMID 38195004)
- 2-bromopalmitate inhibits the reaction [[the compound Chloride results in increased abundance of the compound] which results in increased palmitoylation of GRAMD2B protein] (PMID 38195004)
- [the compound Chloride results in increased abundance of the compound] which results in increased palmitoylation of GRAMD2B protein (PMID 38195004)
- Selenium inhibits the reaction [the compound results in decreased expression of GRB10 mRNA] (PMID 34773240)
- Fulvestrant inhibits the reaction [the compound results in increased expression of GREB1 mRNA] (PMID 31646340)
- [the compound Chloride results in increased abundance of the compound] which results in decreased expression of GREM2 mRNA (PMID 31738976)
- [the compound Chloride results in increased abundance of the compound] which results in increased expression of GRIK1-AS2 mRNA (PMID 35301059)
- 2-bromopalmitate inhibits the reaction [[the compound Chloride results in increased abundance of the compound] which results in increased palmitoylation of GRIN3A protein] (PMID 38195004)
- [the compound Chloride results in increased abundance of the compound] which results in increased palmitoylation of GRIN3A protein (PMID 38195004)
- [the compound Chloride results in increased abundance of the compound] which results in decreased expression of GRIP1 mRNA (PMID 35301059)
- [the compound Chloride results in increased abundance of the compound] which results in decreased expression of GRP mRNA (PMID 35301059)
- [the compound Chloride results in increased abundance of the compound] which results in increased expression of GRPEL1 mRNA (PMID 35301059)
- [the compound Chloride results in increased abundance of the compound] which results in increased expression of GRWD1 protein (PMID 33040242)
- [the compound Chloride results in increased abundance of the compound] which results in increased expression of GSDMB mRNA (PMID 35301059)
- [the compound Chloride results in increased abundance of the compound] which results in increased expression of GSDME mRNA (PMID 35301059)
- [the compound Chloride results in increased abundance of the compound] which results in decreased expression of GSK3A mRNA (PMID 35301059)
- [the compound Chloride results in increased abundance of the compound] inhibits the reaction [Palmitic Acid results in decreased phosphorylation of GSK3B protein] (PMID 39296152)
- [the compound Chloride results in increased abundance of the compound] which results in decreased phosphorylation of GSK3B protein (PMID 30478740)
- GSK3B mutant form results in decreased susceptibility to the compound (PMID 25273023)
- SOD1 protein inhibits the reaction [the compound results in increased phosphorylation of GSK3B protein] (PMID 22884995)
- SOD2 protein inhibits the reaction [the compound results in increased phosphorylation of GSK3B protein] (PMID 22884995)
- 2-bromopalmitate inhibits the reaction [[the compound Chloride results in increased abundance of the compound] which results in increased palmitoylation of GSN protein] (PMID 38195004)
- [the compound Chloride results in increased abundance of the compound] which results in increased expression of GSN protein (PMID 33040242)
- [the compound Chloride results in increased abundance of the compound] which results in increased palmitoylation of GSN protein (PMID 38195004)
- GSN protein binds to the compound (PMID 23896426)
- [the compound Chloride results in increased abundance of the compound] which results in decreased expression of GSTA1 mRNA (PMID 35301059)
- [the compound Chloride results in increased abundance of the compound] which results in decreased expression of GSTM1 protein (PMID 30359721)
- [the compound Chloride results in increased abundance of the compound] which results in decreased expression of GSTM2 mRNA (PMID 35301059)
- [the compound Chloride results in increased abundance of the compound] which results in decreased expression of GSTM4 mRNA (PMID 35301059)
- 2-bromopalmitate inhibits the reaction [[the compound Chloride results in increased abundance of the compound] which results in increased palmitoylation of GSTO1 protein] (PMID 38195004)
- [the compound Chloride results in increased abundance of the compound] which results in increased expression of GSTO1 mRNA (PMID 35301059)
- [the compound Chloride results in increased abundance of the compound] which results in increased expression of GSTO1 protein (PMID 33040242)
- [the compound Chloride results in increased abundance of the compound] which results in increased palmitoylation of GSTO1 protein (PMID 38195004)
- [the compound Chloride results in increased abundance of the compound] which results in increased expression of GSTP1 protein (PMID 33040242)
- GSTP1 protein inhibits the reaction [the compound results in increased phosphorylation of MAPK1 protein] (PMID 21787653)
- GSTP1 protein inhibits the reaction [the compound results in increased phosphorylation of MAPK3 protein] (PMID 21787653)
- [the compound Chloride results in increased abundance of the compound] which results in increased expression of GTF2H2 mRNA (PMID 31390735)
- [the compound Chloride results in increased abundance of the compound] which results in increased expression of GTPBP1 mRNA (PMID 35301059)
- [the compound Chloride results in increased abundance of the compound] which results in decreased expression of GTPBP3 mRNA (PMID 35301059)
- [the compound Chloride results in increased abundance of the compound] which results in increased expression of GUCY1A2 mRNA (PMID 35301059)
- [the compound Chloride results in increased abundance of the compound] which results in decreased expression of GUCY2C mRNA (PMID 35301059)
- [the compound Chloride results in increased abundance of the compound] which results in increased expression of GUK1 mRNA (PMID 35301059)
- [the compound Chloride results in increased abundance of the compound] which results in decreased expression of H1-0 mRNA (PMID 35301059)
- [the compound Chloride results in increased abundance of the compound] which results in decreased expression of H1-1 mRNA (PMID 35301059)
- [the compound Chloride results in increased abundance of the compound] which results in increased expression of H1-2 mRNA (PMID 35301059)
- [the compound Chloride results in increased abundance of the compound] which results in increased expression of H2AC18 mRNA (PMID 35301059)
- [the compound Chloride results in increased abundance of the compound] which results in increased expression of H2AC19 mRNA (PMID 35301059)
- [the compound Chloride results in increased abundance of the compound] which results in increased expression of H2AC4 mRNA (PMID 35301059)
- [the compound Chloride results in increased abundance of the compound] which results in increased expression of H2AC8 mRNA (PMID 35301059)
- [the compound Chloride results in increased abundance of the compound] which results in increased expression of and results in increased phosphorylation of H2AFX protein (PMID 31390735)
- [the compound Chloride results in increased abundance of the compound] which results in increased expression of H2AFX mRNA (PMID 31390735)
- [the compound Chloride results in increased abundance of the compound] which results in increased expression of H2AFX protein (PMID 31390735)
- 2-(5-benzo(1,3)dioxol-5-yl-2-tert-butyl-3H-imidazol-4-yl)-6-methylpyridine hydrochloride inhibits the reaction [[the compound Chloride results in increased abundance of the compound] which results in increased expression of H2AX protein] (PMID 30804470)
- 4-(5-benzo(1,3)dioxol-5-yl-4-pyridin-2-yl-1H-imidazol-2-yl)benzamide inhibits the reaction [[the compound Chloride results in increased abundance of the compound] which results in increased expression of H2AX protein] (PMID 30804470)
- [the compound Chloride results in increased abundance of the compound] which results in increased expression of H2AX protein (PMID 30804470)

Compound: Cadmium (MeSH D002104)
